MRPL11: innate immunity interactions
Curated in InnateDB. Organism: Homo sapiens.

- APP interacts with MRPL11 (physical association). protein array, PMID 21832049
- RNF2 interacts with MRPL11 (physical association). anti bait coimmunoprecipitation, epithelial cell, prostate gland, PMID 24457600; affinity chromatography technology, PMID 24457600